Category: Cholecystokinin receptors
Organism: Homo sapiens
Source: GPCRdb, subfamily

Members (2):
- CCKAR, CCKBR